DDX43: innate immunity interactions
Curated in InnateDB. Organism: Homo sapiens.

APP physically associates with DDX43 (physical association). protein array, PMID 21832049